Reaction: beta-D-galactose + 2,4,6-Trinitrothiophenol = 2,4,6-Trinitrothiophenyl-beta-D-galactopyranoside + H2O
Not balanced or not checked.
Compounds:
- beta-D-galactose (MNXM112; chebi:27667), C6H12O6, charge 0, SMILES OC[C@H]1O[C@@H](O)[C@H](O)[C@@H](O)[C@H]1O
- 2,4,6-Trinitrothiophenol (MNXM165607; sabiorkM:25362)
- 2,4,6-Trinitrothiophenyl-beta-D-galactopyranoside (MNXM165608; sabiorkM:25313)
- H2O (WATER; mnx:WATER), H2O, charge 0, SMILES [H]O[H]

The same reaction in each source database:
- SABIO-RK: H2O + 2,4,6-Trinitrothiophenyl-beta-D-galactopyranoside = beta-D-Galactose + 2,4,6-Trinitrothiophenol

Names: beta-galactosidase
EC numbers: 3.2.1.23 (beta-galactosidase)
Source identifiers: SABIO-RK 10451
MetaNetX MNXR129728
